Text mining of the figure suggests these Homo sapiens genes: FOXO3, LEPR, CXCL12, SOX5, TFEB, DNMT3B, DPP4, SPP1, OSM, METTL3, CD24, GCA, TGFB1, CCR5, WNT5A, TPM1, ATG7, MAP1LC3A, CTLA4

Caption: Cellular senescence and other age-related mechanisms in the pathogenesis of OP. The senescence of different bone cells and OP is interwoven into a complex network of interactions. Senescent cells co-secreted the SASP to accelerate inflammatory microenvironment formation and bone loss. Fgfr3-creER, Lepr-cre, CXCL12+LepR+, P62+, and Prx1Cre+OsxCre− labeled BMSCs were shown to be involved in the biological process of BMSCs senescence. Moreover, senescent BMSCs also showed increased expression of P62 and H3K4me1 and decreased expression of SOX5, TFEB, DMNT-1, and DNMT-3B. In addition, the senescence of BMSCs is induced by miRNA-34a-5p secreted by senescent skeletal muscle cells and by senescent ECs through the secretion of miRNA-31-5p. The OBs were differentiated osteoblastically from BMSCs. CD24+ and Osteolectin+ OBs exhibited a distinct senescent phenotype and osteogenic restriction. Increased mTORC1 and FOXO and decreased METTL3 and IGF-I in senescent OBs induced malfunction in OBs. Senescent OBs promoted OCs activation through massive secretion of M-CSF, RANKL, and WNT5A. SHN3 secreted by OBs promoted OP development through the inhibition of H-type angiogenesis. Treg cell-mediated inhibition of the CD39-CD93-AdoR signaling pathway directly suppresses osteogenesis in OBs. Overactivation of OCs is dependent on RANKL secreted by senescent BMSCs, OBs, OCYs, and ADs. In addition, the deficiency of OCs-derived SPP1 inhibited the osteogenic differentiation of BMSCs. OCs-secreted ANG is a key factor preventing the senescence of neighboring ECs. Increased C-telopeptide in the aged bone matrix is thought to induce OC activation. The expression of Atg7 and Map1lc3a in OCYs is reduced in aged animals. Senescent OCYs-derived TPM1 was significantly reduced, thereby inhibiting the osteogenic differentiation of BMSCs. Senescent ADs-derived DPP4 also significantly inhibited osteogenesis. In addition, PCLAF, derived from bone marrow MACs in aged mice, binds to ADGRL2 receptors on ADs and promotes the senescence of ADs. Senescent immune cells secrete increased GCA, TGFβ1+CCR5+, and decreased IL-17, OSM, leading to bone loss. Elevated levels of immune cell-derived TNF-α, IL-8, and RANKL markedly promoted the activation of OCs. Senescent ECs exhibited decreased HIF/Notch signaling pathway and exo secretion, as well as increased miRNA-31-5p, accelerating bone loss. Decreased Cystatin-A secretion by aged skin keratinocytes leads to restricted OB differentiation and enhanced OC differentiation. FOXO3 in skeletal muscle cells plays a key role in counteracting aging-related cellular senescence. EP4 in neuronal cells regulates bone homeostasis and promotes bone regeneration by sensing prostaglandin E2 secreted by OBs. These aging-related cellular senescence leads to changes in bone cell function and fate, which ultimately contribute to the onset and development of OP. The red frames represent upregulated genes, and the blue frames represent down-regulated genes
Paper: Cellular senescence and other age-related mechanisms in skeletal diseases. Ke Li, et al. Bone Res. 2025;13(NA). PMC12234872, F2
Pathway figure: Cellular senescence and other age-related mechanisms in the pathogenesis of OP
